Diglucosyl-diacylglycerol biosynthesis in Mycoplasmoides genitalium (strain ATCC 33530 / DSM 19775 / NCTC 10195 / G37) (Mycoplasma genitalium)

Class: Glycolipid metabolism

Member: Processive diacylglycerol beta-glycosyltransferase, gene MG335.2, UniProt Q9ZB73, EC 2.4.1.-
  a 1,2-diacyl-sn-glycerol + UDP-alpha-D-glucose = a 1,2-diacyl-3-O-(beta-D-glucopyranosyl)-sn-glycerol + UDP + H(+) [RHEA:17285] PMID:21835921
  a 1,2-diacyl-sn-glycerol + UDP-alpha-D-galactose = a 1,2-diacyl-3-O-(beta-D-galactosyl)-sn-glycerol + UDP + H(+) [RHEA:14945] PMID:21835921
  a 1,2-diacyl-3-O-(beta-D-glucopyranosyl)-sn-glycerol + UDP-alpha-D-glucose = a 1,2-diacyl-3-O-(beta-D-Glc-(1->6)-beta-D-Glc)-sn-glycerol + UDP + H(+) [RHEA:39031] PMID:21835921
  a 1,2-diacyl-3-O-(beta-D-galactosyl)-sn-glycerol + UDP-alpha-D-galactose = a 1,2-diacyl-3-O-[beta-D-galactosyl-(1->6)-beta-D-galactosyl]-sn-glycerol + UDP + H(+) [RHEA:53748] PMID:21835921
  Cofactors: Mg(2+)
  Regulation: Activated by the negatively charged lipid dioleoylphosphatidylglycerol (DOPG) and inhibited by N-(n-nonyl)deoxygalactonojirimycin (C9J).
  Location: Cell membrane
